Pathway figure: let-7 regulatory mechanisms govern HMGA2 misexpression, driving benign mesenchymal tumorigenesis
Paper: High Mobility Group AT-Hook 2 (HMGA2) Oncogenicity in Mesenchymal and Epithelial Neoplasia. Uchenna Unachukwu, et al. Int J Mol Sci. 2020 May;21(9):3151. PMC7246488, Figure 1

Caption: let-7 regulatory mechanisms govern HMGA2 misexpression, driving benign mesenchymal tumorigenesis. (A) Absence of tumor suppressor let-7 miRNA expression in the undifferentiated mesenchyme ensures ubiquitous HMGA2 expression during mammalian embryogenesis. (B) Increased let-7 expression as mesenchymal tissues mature and differentiate inhibits HMGA2 expression by binding to sites in the 3’ UTR of HMGA2 mRNA leading to transcript degradation. (C) Abundant HMGA2 transcription in many uterine leiomyomas and mammary fibroadenomas yield enough mRNA possessing multiple 3’ UTR binding sites that can soak up available let-7 allowing for remnant HMGA2 misexpression of full-length transcripts. (D) Intragenic chromosomal breaks at preferred locations between exons III and IV and (E) balanced translocations with chromosomal partners forming chimeric HMGA2 fused to ectopic sequences, are two mechanisms ensuring loss of HMGA2 3’ UTR and its let-7 binding sites allowing for misexpression of full-length HMGA2 transcripts and activation of the HMGA2 pathway in differentiated benign mesenchymal tumors.
